Equation: protodeoxyviolaceinate + NADH + O2 + H(+) = deoxyviolaceinate + NAD(+) + H2O
Left side:
- protodeoxyviolaceinate: CHEBI:90907; formula C21H14N3O2, charge -1; SMILES O=C([O-])c1[nH]c(-c2c[nH]c3ccccc23)cc1-c1c[nH]c2ccccc12
- NADH [NADH(2−)]: CHEBI:57945; formula C21H27N7O14P2, charge -2; SMILES NC(=O)C1=CN([C@@H]2O[C@H](COP(=O)([O-])OP(=O)([O-])OC[C@H]3O[C@@H](n4cnc5c(N)ncnc54)[C@H](O)[C@@H]3O)[C@@H](O)[C@H]2O)C=CC1
- O2 [dioxygen]: CHEBI:15379; formula O2, charge 0; SMILES O=O
- H(+) [hydron]: CHEBI:15378; formula H, charge 1; SMILES [H+]
Right side:
- deoxyviolaceinate: CHEBI:90910; formula C21H14N3O3, charge -1; SMILES O=C([O-])c1[nH]c(-c2c[nH]c3ccccc23)cc1-c1c(O)[nH]c2ccccc12
- NAD(+) [NAD(1−)]: CHEBI:57540; formula C21H26N7O14P2, charge -1; SMILES NC(=O)c1ccc[n+]([C@@H]2O[C@H](COP(=O)([O-])OP(=O)([O-])OC[C@H]3O[C@@H](n4cnc5c(N)ncnc54)[C@H](O)[C@@H]3O)[C@@H](O)[C@H]2O)c1
- H2O [water]: CHEBI:15377; formula H2O, charge 0; SMILES O
Reaction SMILES (left to right): O=C([O-])C1=C(C2=CNC3=C2C=CC=C3)C=C(C2=CNC3=C2C=CC=C3)N1.NC(=O)C1=CN([C@@H]2O[C@H](COP(=O)([O-])OP(=O)([O-])OC[C@H]3O[C@@H](N4C=NC5=C4N=CN=C5N)[C@H](O)[C@@H]3O)[C@@H](O)[C@H]2O)C=CC1.O=O.[H+]>>O=C([O-])C1=C(C2=C(O)NC3=CC=CC=C32)C=C(C2=CNC3=CC=CC=C32)N1.NC(=O)C1=CC=C[N+]([C@@H]2O[C@H](COP(=O)([O-])OP(=O)([O-])OC[C@H]3O[C@@H](N4C=NC5=C4N=CN=C5N)[C@H](O)[C@@H]3O)[C@@H](O)[C@H]2O)=C1.[H]O[H]
Status: approved, chemically balanced.

Enzymes curated in Swiss-Prot (1 proteins, 1 organisms):
- Chromobacterium violaceum (strain ATCC 12472 / DSM 30191 / JCM 1249 / CCUG 213 / NBRC 12614 / NCIMB 9131 / NCTC 9757 / MK): vioC (Q9S3U9; experimental; PMID:17176066, PMID:17925955)

Literature: PMID:21779844, PMID:17176066, PMID:17925955

Enzyme classification: EC 1.14.13.224, violacein synthase
Cross-references: MetaCyc RXN-13344; KEGG R11374
Comment: RHEA:49668 part of RHEA:49736
Rhea entry RHEA:49668.
